Complex: Cav1.2 voltage-gated calcium channel complex, CACNA2D2-CACNB3 variant
Organism: Homo sapiens
Complex Portal accession: CPX-8866
Also called: Calcium channel, L type, cardiac muscle complex; Cardiac muscle dihydropyridin receptor complex; Cardiac muscle VGCC complex
Assembly: Heterotetramer

Voltage‐gated calcium channel which reacts to membrane depolarization by opening to allow Ca2+ to move down an electrochemical gradient. The L-type, high voltage-activated Cav1.2 channel is responsible for excitation-contraction (E-C) coupling of cardiac and, to some extent, smooth muscle. It relays an excitatory depolarization in the T-tubular membrane to the calcium release channel in the sarcoplasmatic membrane. More specifically, rapid depolarization-induced conformational changes of the complex stimulates calcium efflux from the sarcoplasmatic reticulum through the Ryanodine 2 complex (CPX-3156) calcium release channel, which subsequently triggers the contractile apparatus until the calcium concentration is reduced again due to re-uptake into the sarcoplasmic reticulum by the Ca2+-ATPase, ATP2A1 (O14983).

Properties: Total molecular mass of 540 kDa. The complex is comprised of two distinct portions, a heart-shaped body and a 'finger' domain extending from a density at the tip ('nose') of the body domain. The transmembrane regions of the alpha1 subunits all share the canonical voltage-gated ion channel fold, consisting of four homologous repeats, each containing six transmembrane helices (S1-S6), are interwoven in a domain-swapped manner. The four sets of S5 and S6 segments enclose the central pore domain, which is responsible for the selective Ca2+ permeation. The S1-S4 segments in each repeat constitute the voltage sensing domains that undergo conformational shifts in response to membrane potential changes, transmitting the electric signals to pore gating. Beta subunits bind via their guanylate kinase domain to the alpha1 subunit, increasing folding of the channels and protecting the channels from endoplasmic reticulum‐associated proteasomal degradation. The alpha2delta subunit produces an additional increase in current density. Calmodulin binds to the Q motif of CACNA1C and acts as a Ca2+ sensor. Ca(2+)/CaM mediates a negative feedback regulation of the channel. CaBP1 (Q9NZU7) antagonizes the action of calmodulin by binding to the same sites in the C-terminal domain of CACNA1C.

Gene Ontology: L-type voltage-gated calcium channel complex (GO:1990454); calcium ion transmembrane transport (GO:0070588); positive regulation of muscle contraction (GO:0045933); calcium ion binding (GO:0005509); voltage-gated calcium channel activity (GO:0005245)

Components:
- CACNB3 (Voltage-dependent L-type calcium channel subunit beta-3, UniProt P54284), 1 copy
- CACNA1C (Voltage-dependent L-type calcium channel subunit alpha-1C, UniProt Q13936), 1 copy
- CACNA2D2 processed chain (Voltage-dependent calcium channel subunit alpha-2/delta-2, UniProt Q9NY47-PRO_0000304637), 1 copy
- CACNA2D2 processed chain (Voltage-dependent calcium channel subunit alpha-2/delta-2, UniProt Q9NY47-PRO_0000304639), 1 copy

Disease: Timothy syndrome is a multi-system disorder characterized by cardiac, hand, facial and neurodevelopmental features that include QT prolongation, webbed fingers and toes, flattened nasal bridge, low-set ears, small upper jaw, thin upper lip, and characteristic features of autism or autistic spectrum disorders. Less than 20 cases have been reported worldwide. Timothy syndrome is caused by mutations in the CACNA1C gene and is inherited as autosomal dominant trait [MONDO:0010979].
Rhea reactions: RHEA:29671
Evidence: biological system reconstruction evidence based on homology evidence used in manual assertion (ECO:0005610)
References: PMID 16299511, PMID 34072954, PMID 27481713, PMID 15111104, PMID 16382099